# Transferred to 7.1.1.2
EC 1.6.5.3
Class: Oxidoreductases > Acting on NADH or NADPH > With a quinone or similar compound as acceptor

Comment
  Transferred entry: NADH:ubiquinone reductase (H+-translocating). Now EC 7.1.1.2, NADH:ubiquinone reductase (H+-translocating)

Orthologs
  NADH dehydrogenase (K00329)

History
  EC 1.6.5.3 created 1961, deleted 1965, reinstated 1983, modified 2011, modified 2013, deleted 2018
